CHN2 (Homo sapiens): relations recorded in PhosphoSitePlus

CHN2 has its phosphorylation controlled by FYN [PMID 17560670]; LCK [PMID 19201754, 20736484, 22461510]; PRKCD [PMID 20335173]; SRC [PMID 17560670].
CHN2 has its state changed by FYN [PMID 1708307, 8125934, 8316840, 8903320, 9115251, 9398617 and 15 more]; LCK [PMID 1708307, 8125934, 8316840, 8903320, 9115251, 9398617 and 17 more]; SRC [PMID 1708307, 8125934, 8316840, 8903320, 9115251, 9398617 and 15 more].